Organism: Blakeslea trispora (Choanephora trispora)

Member: Bifunctional lycopene cyclase/phytoene synthase, gene carRA, UniProt Q67GH9, EC 5.5.1.19, 2.5.1.32
  all-trans-lycopene = gamma-carotene [RHEA:32219] PMID:15345447
  gamma-carotene = all-trans-beta-carotene [RHEA:32239] PMID:15345447
  2 (2E,6E,10E)-geranylgeranyl diphosphate => 15-cis-phytoene + 2 diphosphate [RHEA:34475] PMID:15345447
  2 (2E,6E,10E)-geranylgeranyl diphosphate => (1R,2R,3R)-prephytoene diphosphate + diphosphate [RHEA:22296] PMID:15345447
  (1R,2R,3R)-prephytoene diphosphate => 15-cis-phytoene + diphosphate [RHEA:34479] PMID:15345447
  Location: Membrane; Multi-pass membrane protein
  Function: Bifunctional enzyme that catalyzes the reactions from geranylgeranyl diphosphate to phytoene (phytoene synthase) and lycopene to beta-carotene via the intermediate gamma-carotene (lycopene cyclase).
  Evidence for the pathway: experimental (PMID:15345447)

Pathway: beta-carotene biosynthesis (carotenoid biosynthesis) in Blakeslea trispora (Choanephora trispora).
